Organism: Bacillus subtilis 168
Source: SubtiWiki

Genes in order:
1. yitT (BSU_11120): unknown
2. ipi (BSU_11130): intracellular proteinase inhibitor

Sigma factor: sigB

Operon: yitT to ipi operon
